MNXR131280: monocyclic monoterpene ketone monooxygenase

Reaction: (1S,4R)-menthone + O2 + NADPH = (4S,7R)-7-Isopropyl-4-methyl-2-oxo-oxepanone + NADP(+) + H2O
Not balanced or not checked.
Compounds:
- (1S,4R)-menthone (MNXM13422; chebi:31), C10H18O, charge 0, SMILES CC(C)[C@H]1CC[C@H](C)CC1=O
- O2 (MNXM735438; chebi:15379), O2, charge 0, SMILES O=O
- NADPH (MNXM738702; chebi:57783), C21H26N7O17P3, charge -4, SMILES NC(=O)C1=CN([C@@H]2O[C@H](COP(=O)([O-])OP(=O)([O-])OC[C@H]3O[C@@H](N4C=NC5=C4N=CN=C5N)[C@H](OP(=O)([O-])[O-])[C@@H]3O)[C@@H](O)[C@H]2O)C=CC1
- (4S,7R)-7-Isopropyl-4-methyl-2-oxo-oxepanone (MNXM165299; sabiorkM:27663)
- NADP(+) (MNXM5; chebi:58349), C21H25N7O17P3, charge -3, SMILES NC(=O)C1=CC=C[N+]([C@@H]2O[C@H](COP(=O)([O-])OP(=O)([O-])OC[C@H]3O[C@@H](N4C=NC5=C4N=CN=C5N)[C@H](OP(=O)([O-])[O-])[C@@H]3O)[C@@H](O)[C@H]2O)=C1
- H2O (WATER; mnx:WATER), H2O, charge 0, SMILES [H]O[H]
EC numbers: 1.14.13.105 (monocyclic monoterpene ketone monooxygenase)

The same reaction in each source database:
- SABIO-RK 12387: H+ + NADPH + O2 + (1S,4R)-Menthone = H2O + NADP+ + (4S,7R)-7-Isopropyl-4-methyl-2-oxo-oxepanone
